iECOK1_1307: Lipopolysaccharide Biosynthesis / Recycling
Organism: Escherichia coli IHE3034
56 reactions and 43 genes.

1. Core oligosaccharide lipid A transport via ABC system (periplasm)
   ATP [cytosol] + Core oligosaccharide lipid A [cytosol] + H2O [cytosol] => ADP [cytosol] + Core oligosaccharide lipid A [periplasm] + H+ [cytosol] + Phosphate [cytosol]
   Genes: msbA [ECOK1_0981]

2. Lipid A core kinase (periplasm)
   Core oligosaccharide lipid A + Undecaprenyl diphosphate => Core oligosaccharide lipid A diphosphate + Undecaprenyl phosphate  (periplasm)
   Genes: ECOK1_2409

3. Core oligosaccharide lipid A diphosphate transport via ABC system (periplasm to extracellular)
   ATP [cytosol] + Core oligosaccharide lipid A diphosphate [periplasm] + H2O [cytosol] => ADP [cytosol] + Core oligosaccharide lipid A diphosphate [extracellular space] + H+ [cytosol] + Phosphate [cytosol]
   Genes: lptA [ECOK1_3621] and lptB [ECOK1_3622] and ECOK1_3620 and ECOK1_4778 and ECOK1_4779

4. Undecaprenyl phosphate transport (cytoplasm to periplasm)
   Undecaprenyl phosphate [periplasm] => Undecaprenyl phosphate [cytosol]

5. Undecaprenyl phosphate-L-Ara4FN transferase
   Undecaprenyl phosphate + Uridine 5''-diphospho-{beta}-4-deoxy-4-formamido-L-arabinose => Undecaprenyl phosphate-4-amino-4-formyl-L-arabinose + UDP  (cytosol)
   Genes: arnC [ECOK1_2490]

6. Undecaprenyl phosphate-L-Ara4FN formylase
   H2O + Undecaprenyl phosphate-4-amino-4-formyl-L-arabinose => Formate + Undecaprenyl phosphate-4-amino-4-deoxy-L-arabinose  (cytosol)
   Genes: ECOK1_2492

7. Transport (cytoplasm to periplasm)
   Undecaprenyl phosphate-4-amino-4-deoxy-L-arabinose [cytosol] => Undecaprenyl phosphate-4-amino-4-deoxy-L-arabinose [periplasm]
   Genes: ECOK1_2494 and ECOK1_2496

8. 4-amino-4-deoxy-L-arabinotransferase (LPS lipid A modification, periplasmic face of membrane))
   Core oligosaccharide lipid A + Undecaprenyl phosphate-4-amino-4-deoxy-L-arabinose => 4-Amino-4-deoxy-L-arabinose modified core oligosaccharide lipid A + Undecaprenyl phosphate  (periplasm)
   Genes: arnT [ECOK1_2493]

9. Arabinose modified core oligosaccharide lipid A transport via ABC system (periplasm to extracellular)
   4-Amino-4-deoxy-L-arabinose modified core oligosaccharide lipid A [periplasm] + ATP [cytosol] + H2O [cytosol] => 4-Amino-4-deoxy-L-arabinose modified core oligosaccharide lipid A [extracellular space] + ADP [cytosol] + H+ [cytosol] + Phosphate [cytosol]
   Genes: lptA [ECOK1_3621] and lptB [ECOK1_3622] and ECOK1_3620 and ECOK1_4778 and ECOK1_4779

10. Core oligosaccharide lipid A transport via ABC system (periplasm to extracellular)
   ATP [cytosol] + Core oligosaccharide lipid A [periplasm] + H2O [cytosol] => ADP [cytosol] + Core oligosaccharide lipid A [extracellular space] + H+ [cytosol] + Phosphate [cytosol]
   Genes: lptA [ECOK1_3621] and lptB [ECOK1_3622] and ECOK1_3620 and ECOK1_4778 and ECOK1_4779

11. Core oligosaccharide lipid A:hexadecanoate transferase (n-C16:0) (extracellular membrane)
   Core oligosaccharide lipid A + H+ + Hexadecanoate (n-C16:0) => H2O + Hepta-acylated core oligosaccharide lipid A (E. coli)  (extracellular space)
   Genes: pagP [ECOK1_0633]

12. Enterobacterial common antigen (x4) core oligosaccharide lipid A transport via ABC system (periplasm to extracellular)
   ATP [cytosol] + (enterobacterial common antigen)x4 core oligosaccharide lipid A [periplasm] + H2O [cytosol] => ADP [cytosol] + (enterobacterial common antigen)x4 core oligosaccharide lipid A [extracellular space] + H+ [cytosol] + Phosphate [cytosol]
   Genes: lptA [ECOK1_3621] and lptB [ECOK1_3622] and ECOK1_3620 and ECOK1_4778 and ECOK1_4779

13. Enterobacterial common antigen transferase (flippase, cytoplasm to periplasm)
   Undecaprenyl-diphospho N-acetylglucosamine-N-acetylmannosaminuronate-N-acetamido-4,6-dideoxy-D-galactose [cytosol] => Undecaprenyl-diphospho N-acetylglucosamine-N-acetylmannosaminuronate-N-acetamido-4,6-dideoxy-D-galactose [periplasm]
   Genes: ECOK1_4238

14. Enterobacterial common antigen polymerase (periplasm)
   2 Undecaprenyl-diphospho N-acetylglucosamine-N-acetylmannosaminuronate-N-acetamido-4,6-dideoxy-D-galactose => (enterobacterial common antigen)x2 undecaprenyl-diphosphate + H+ + Undecaprenyl diphosphate  (periplasm)
   Genes: wzyE [ECOK1_4240] and ECOK1_4231

15. Enterobacterial common antigen polymerase (periplasm)
   (enterobacterial common antigen)x2 undecaprenyl-diphosphate + Undecaprenyl-diphospho N-acetylglucosamine-N-acetylmannosaminuronate-N-acetamido-4,6-dideoxy-D-galactose => (enterobacterial common antigen)x3 undecaprenyl-diphosphate + H+ + Undecaprenyl diphosphate  (periplasm)
   Genes: wzyE [ECOK1_4240] and ECOK1_4231

16. Enterobacterial common antigen polymerase (periplasm)
   (enterobacterial common antigen)x3 undecaprenyl-diphosphate + Undecaprenyl-diphospho N-acetylglucosamine-N-acetylmannosaminuronate-N-acetamido-4,6-dideoxy-D-galactose => (enterobacterial common antigen)x4 undecaprenyl-diphosphate + H+ + Undecaprenyl diphosphate  (periplasm)
   Genes: wzyE [ECOK1_4240] and ECOK1_4231

17. Glucosyltransferase I (LPS core synthesis)
   Inner core oligosaccharide lipid A (E coli) + UDPglucose => Glucosyl-inner core oligosaccharide lipid A + H+ + UDP  (cytosol)
   Genes: rfaG [ECOK1_4072]

18. O16 antigen (x4) core oligosaccharide lipid A transport via ABC system (periplasm to extracellular)
   ATP [cytosol] + H2O [cytosol] + (O16 antigen)x4 core oligosaccharide lipid A [periplasm] => ADP [cytosol] + H+ [cytosol] + (O16 antigen)x4 core oligosaccharide lipid A [extracellular space] + Phosphate [cytosol]
   Genes: lptA [ECOK1_3621] and lptB [ECOK1_3622] and ECOK1_3620 and ECOK1_4778 and ECOK1_4779

19. Rhamanosyl-N-acetylglucosamyl-undecaprenyl diphosphate O-acetyltransferase (LPS O16 antigen biosynthesis)
   Acetyl-CoA + Rhamanosyl-N-acetylglucosamyl-undecaprenyl diphosphate => O-acetyl-rhamanosyl-N-acetylglucosamyl-undecaprenyl diphosphate + CoA  (cytosol)
   Genes: wbbJ

20. Glucosyltransferase II (LPS O16 antigen biosynthesis)
   Galactofuranosyl-glucosyl-O-acetyl-rhamanosyl-N-acetylglucosamyl-undecaprenyl diphosphate + UDPglucose => H+ + O16 antigen undecaprenyl diphosphate + UDP  (cytosol)

21. KDO(2)-lipid IV A transport via ABC system (periplasm to extracellular)
   ATP [cytosol] + H2O [cytosol] + KDO(2)-lipid IV(A) [periplasm] => ADP [cytosol] + H+ [cytosol] + KDO(2)-lipid IV(A) [extracellular space] + Phosphate [cytosol]
   Genes: lptA [ECOK1_3621] and lptB [ECOK1_3622] and ECOK1_3620 and ECOK1_4778 and ECOK1_4779

22. 3-deoxy -D-manno-octulosonic -acid 8-phosphate synthase, EC 2.5.1.55
   D-Arabinose 5-phosphate + H2O + Phosphoenolpyruvate => 3-Deoxy-D-manno-octulosonate 8-phosphate + Phosphate  (cytosol)
   Genes: kdsA [ECOK1_1368]

23. 3-deoxy-manno-octulosonate-8-phosphatase, EC 3.1.3.45
   H2O + 3-Deoxy-D-manno-octulosonate 8-phosphate => 3-Deoxy-D-manno-2-octulosonate + Phosphate  (cytosol)
   Genes: kdsC [ECOK1_3619]

24. 3-deoxy-manno-octulosonate cytidylyltransferase, EC 2.7.7.38
   CTP + 3-Deoxy-D-manno-2-octulosonate => CMP-3-deoxy-D-manno-octulosonate + Diphosphate  (cytosol)
   Genes: kdsB [ECOK1_0985]

25. 3-deoxy-D-manno-octulosonic acid transferase, EC 2.4.99.12
   CMP-3-deoxy-D-manno-octulosonate + 2,3,2'3'-Tetrakis(beta-hydroxymyristoyl)-D-glucosaminyl-1,6-beta-D-glucosamine 1,4'-bisphosphate => CMP + H+ + KDO-lipid IV(A)  (cytosol)
   Genes: waaA [ECOK1_4074]

26. 3-deoxy-D-manno-octulosonic acid transferase, EC 2.4.99.13
   CMP-3-deoxy-D-manno-octulosonate + KDO-lipid IV(A) => CMP + H+ + KDO(2)-lipid IV(A)  (cytosol)
   Genes: waaA [ECOK1_4074]

27. Endotoxin Synthesis (lauroyl transferase), EC 2.3.1.241
   Dodecanoyl-ACP (n-C12:0ACP) + KDO(2)-lipid IV(A) => Acyl carrier protein + KDO(2)-lipid IV(A) with laurate  (cytosol)
   Genes: lpxL [ECOK1_1161]

28. UDP-N-acetylglucosamine acyltransferase, EC 2.3.1.129
   (R)-3-Hydroxytetradecanoyl-[acyl-carrier protein] + UDP-N-acetyl-D-glucosamine <=> Acyl carrier protein + UDP-3-O-(3-hydroxytetradecanoyl)-N-acetylglucosamine  (cytosol)
   Genes: acpP [ECOK1_1201] and lpxA [ECOK1_0182]

29. UDP-3-O-acetylglucosamine deacetylase, EC 3.5.1.108
   H2O + UDP-3-O-(3-hydroxytetradecanoyl)-N-acetylglucosamine => Acetate + UDP-3-O-(3-hydroxytetradecanoyl)-D-glucosamine  (cytosol)
   Genes: lpxC [ECOK1_0097]

30. UDP-3-O-(3-hydroxymyristoyl)glucosamine acyltransferase, EC 2.3.1.191
   (R)-3-Hydroxytetradecanoyl-[acyl-carrier protein] + UDP-3-O-(3-hydroxytetradecanoyl)-D-glucosamine => Acyl carrier protein + H+ + UDP-2,3-bis(3-hydroxytetradecanoyl)glucosamine  (cytosol)
   Genes: lpxD [ECOK1_0180]

31. Lipid A disaccaride synthase, EC 2.4.1.182
   2,3-Bis(3-hydroxytetradecanoyl)-beta-D-glucosaminyl 1-phosphate + UDP-2,3-bis(3-hydroxytetradecanoyl)glucosamine => H+ + Lipid A Disaccharide + UDP  (cytosol)
   Genes: lpxB [ECOK1_0183]

32. Tetraacyldisaccharide 4'kinase, EC 2.7.1.130
   ATP + Lipid A Disaccharide => ADP + H+ + 2,3,2'3'-Tetrakis(beta-hydroxymyristoyl)-D-glucosaminyl-1,6-beta-D-glucosamine 1,4'-bisphosphate  (cytosol)
   Genes: lpxK [ECOK1_0982]

33. UDP-sugar hydrolase, EC 3.6.1.54
   H2O + UDP-2,3-bis(3-hydroxytetradecanoyl)glucosamine => 2 H+ + 2,3-Bis(3-hydroxytetradecanoyl)-beta-D-glucosaminyl 1-phosphate + UMP  (cytosol)
   Genes: lpxH [ECOK1_0507]

34. Endotoxin Synthesis (myristoyl transferase), EC 2.3.1.243
   KDO(2)-lipid IV(A) with laurate + Myristoyl-ACP (n-C14:0ACP) => Acyl carrier protein + KDO(2)-lipid (A)  (cytosol)
   Genes: msbB [ECOK1_1974]

35. Heptosyltransferase I (LPS core synthesis), EC 2.4
   ADP-L-glycero-D-manno-heptose + KDO(2)-lipid (A) => ADP + H+ + Heptosyl-kdo2-lipidA  (cytosol)
   Genes: rfaC [ECOK1_4064]

36. Heptosyltransferase II (LPS core synthesis), EC 2
   ADP-L-glycero-D-manno-heptose + Heptosyl-kdo2-lipidA => ADP + H+ + Heptosyl-heptosyl-kdo2-lipidA  (cytosol)
   Genes: rfaF [ECOK1_4063]

37. LPS heptose kinase I (LPS core synthesis)
   ATP + Heptosyl-heptosyl-kdo2-lipidA => ADP + H+ + Phospho-heptosyl-heptosyl-kdo2-lipidA  (cytosol)
   Genes: rfaP [ECOK1_4071]

38. Heptosyltransferase III (LPS core synthesis)
   ADP-L-glycero-D-manno-heptose + Phospho-heptosyl-heptosyl-kdo2-lipidA => ADP + H+ + Heptosyl-phospho-heptosyl-heptosyl-kdo2-lipidA  (cytosol)
   Genes: rfaQ [ECOK1_4073]

39. Lipid A transport via ABC system (periplasm)
   ATP [cytosol] + H2O [cytosol] + KDO(2)-lipid (A) [cytosol] => ADP [cytosol] + H+ [cytosol] + KDO(2)-lipid (A) [periplasm] + Phosphate [cytosol]
   Genes: msbA [ECOK1_0981]

40. Lipid A transport via ABC system (periplasm to extracellular)
   ATP [cytosol] + H2O [cytosol] + KDO(2)-lipid (A) [periplasm] => ADP [cytosol] + H+ [cytosol] + KDO(2)-lipid (A) [extracellular space] + Phosphate [cytosol]
   Genes: lptA [ECOK1_3621] and lptB [ECOK1_3622] and ECOK1_3620 and ECOK1_4778 and ECOK1_4779

41. Lipid A:hexadecanoate transferase (n-C16:0) (extracellular membrane)
   H+ + Hexadecanoate (n-C16:0) + KDO(2)-lipid (A) => H2O + Hepta-acylated KDO(2)-lipid (A)  (extracellular space)
   Genes: pagP [ECOK1_0633]

42. Phosphoethanolamine transferase (c-C16:1)
   KDO(2)-lipid (A) + Phosphatidylethanolamine (dihexadec-9enoyl, n-C16:1) => 1,2-Diacyl-sn-glycerol (dihexadec-9-enoyl, n-C16:1) + Phosphoethanolamine KDO(2)-lipid (A)  (periplasm)
   Genes: ECOK1_3992

43. Phosphoethanolamine lipid A transport via ABC system (periplasm to extracellular)
   ATP [cytosol] + Phosphoethanolamine KDO(2)-lipid (A) [periplasm] + H2O [cytosol] => ADP [cytosol] + Phosphoethanolamine KDO(2)-lipid (A) [extracellular space] + H+ [cytosol] + Phosphate [cytosol]
   Genes: lptA [ECOK1_3621] and lptB [ECOK1_3622] and ECOK1_3620 and ECOK1_4778 and ECOK1_4779

44. Phosphoethanolamine transferase (c-C16:1)
   KDO(2)-lipid (A) + Phosphatidylethanolamine (dioctadec-11-enoyl, n-C18:1) => 1,2-Diacyl-sn-glycerol (dioctadec-11-enoyl, n-C18:1) + Phosphoethanolamine KDO(2)-lipid (A)  (periplasm)
   Genes: ECOK1_3992

45. Endotoxin Synthesis (palmitoleoyl ACP)
   Cis-hexadec-9-enoyl-[acyl-carrier protein] (n-C16:1) + KDO(2)-lipid IV(A) => Acyl carrier protein + KDO(2)-lipid IV(A) with palmitoleoyl  (cytosol)
   Genes: ECOK1_2694

46. Endotoxin Synthesis (myristoyl transferase)
   KDO(2)-lipid IV(A) with palmitoleoyl + Myristoyl-ACP (n-C14:0ACP) => Acyl carrier protein + Cold adapted KDO(2)-lipid (A)  (cytosol)
   Genes: msbB [ECOK1_1974]

47. Lipid (cold) A transport via ABC system (periplasm)
   ATP [cytosol] + H2O [cytosol] + Cold adapted KDO(2)-lipid (A) [cytosol] => ADP [cytosol] + H+ [cytosol] + Cold adapted KDO(2)-lipid (A) [periplasm] + Phosphate [cytosol]
   Genes: msbA [ECOK1_0981]

48. Cold lipid A transport via ABC system (periplasm to extracellular)
   ATP [cytosol] + H2O [cytosol] + Cold adapted KDO(2)-lipid (A) [periplasm] => ADP [cytosol] + H+ [cytosol] + Cold adapted KDO(2)-lipid (A) [extracellular space] + Phosphate [cytosol]
   Genes: lptA [ECOK1_3621] and lptB [ECOK1_3622] and ECOK1_3620 and ECOK1_4778 and ECOK1_4779

49. Sedoheptulose 7-phosphate isomerase, EC 5.3.1.28
   Sedoheptulose 7-phosphate => D-Glycero-D-manno-heptose 7-phosphate  (cytosol)
   Genes: gmhA [ECOK1_0245]

50. D-glycero-D-manno-heptose 7-phosphate kinase
   ATP + D-Glycero-D-manno-heptose 7-phosphate => ADP + D-Glycero-D-manno-heptose 1,7-bisphosphate + H+  (cytosol)
   Genes: hldE [ECOK1_3482]

51. D-glycero-D-manno-heptose 1,7-bisphosphate phosphatase
   D-Glycero-D-manno-heptose 1,7-bisphosphate + H2O => D-Glycero-D-manno-heptose 1-phosphate + Phosphate  (cytosol)
   Genes: ECOK1_0202

52. D-glycero-D-manno-hepose 1-phosphate adenyltransferase, EC 2.7.7.70
   ATP + D-Glycero-D-manno-heptose 1-phosphate + H+ => ADP-D-glycero-D-manno-heptose + Diphosphate  (cytosol)
   Genes: hldE [ECOK1_3482]

53. ADP-D-glycero-D-manno-heptose epimerase, EC 5.1.3.20
   ADP-D-glycero-D-manno-heptose => ADP-L-glycero-D-manno-heptose  (cytosol)
   Genes: rfaD [ECOK1_4062]

54. UDP-glucuronate C-4'' decarboxylase, EC 1.1.1.305
   NAD+ + UDP-D-glucuronate => CO2 + NADH + UDP-4-keto-pyranose  (cytosol)
   Genes: arnA [ECOK1_2491]

55. UDP-4''-ketopentose:UDP-4-amino-4-deoxy-L-arabinose aminotransferase, EC 2.6.1.87
   L-Glutamate + UDP-4-keto-pyranose <=> 2-Oxoglutarate + Uridine 5''-diphospho-{beta}-4-deoxy-4-amino-L-arabinose  (cytosol)
   Genes: arnB [ECOK1_2489]

56. UDP-L-Ara4N formyltransferase, EC 2.1.2.13
   10-Formyltetrahydrofolate + Uridine 5''-diphospho-{beta}-4-deoxy-4-amino-L-arabinose => H+ + 5,6,7,8-Tetrahydrofolate + Uridine 5''-diphospho-{beta}-4-deoxy-4-formamido-L-arabinose  (cytosol)
   Genes: arnA [ECOK1_2491]